Text mining of the figure suggests these Homo sapiens genes: SIRT7, SMAD4, SMAD2, SMAD3, ANGPTL4, CXCL8

Caption: TGF/TGFR signaling axis. SMAD proteins play a central role in transducing the signals intracellularly. SIRT7 modulates SMAD4 degradation via β-transducin repeat-containing protein (β-TrCP1). SMAD4, β-TrCP1, and SIRT7 complex formation results in shutdown of the TGF pathway. SMAD: Sma Mothers Against Decapentaplegic; β-TrCP: β-transducin repeat-containing protein; CXCL8: chemokine CXC motif, ligand 8; TGF: transforming growth factor; ANGPTL4: angiopoietin-like 4.
Paper: Regulation of Cell Signaling Pathways and miRNAs by Resveratrol in Different Cancers. Ammad Ahmad Farooqi, et al. Int J Mol Sci. 2018 Mar;19(3):652. PMC5877513, F1
Pathway figure: TGF/TGFR signaling axis
